Reaction: a 2,3-didehydropyranose + a reduced two electron carrier = hexopyranose + Acceptor
Not balanced or not checked.

The same reaction in each source database:
- MetaCyc: an aldopyranose + an oxidized electron carrier = a 2,3-didehydropyranose + a reduced two electron carrier

Names: pyranose dehydrogenase (acceptor)
EC numbers: 1.1.99.29 (pyranose dehydrogenase (acceptor))
Source identifiers: MetaCyc RXN-7963
MetaNetX MNXR197663
